ALG13 (SGD:S000003015)
GO-CAM causal activity model. Organism: Saccharomyces cerevisiae S288C.

Annotated activities:
- ALG13 acts in dolichol-linked oligosaccharide biosynthetic process [PMID 16100113]
Other statements:
- ALG13 (contributes to N-acetylglucosaminyldiphosphodolichol N-acetylglucosaminyltransferase activity) [PMID 15615718]
- ALG13 (located in cytoplasm) [PMID 14690591]
- ALG13 (located in cytosol) [PMID 16100113]
- ALG13 (located in endoplasmic reticulum) [PMID 14562095]
- ALG13 (located in nucleus) [PMID 14690591]
- ALG13 (part of UDP-N-acetylglucosamine transferase complex) [PMID 16100113]